Deposition of energy leading to occurrence of bone loss (part 2 of 2)
Non-adjacent MIE#1686 → KE#2089: Deposition of Energy leads to Altered Bone Cell Homeostasis | High A strong body of evidence shows dose- and time-response effects of ionizing radiation. Data from studies show that radiation exposure indirectly increases osteoclast activity and decreases osteoblast activity in a dose-dependent manner. X-rays and gamma rays in doses ranging from 0-30 Gy were used to study the effects of radiation on bone cells in in vitro and ex vivo cell models, in vivo mouse and rat models, and human models. About a week after radiation exposure, with increasing radiation doses, numbers and activity of osteoblasts decrease, while numbers of osteoclasts increase.
Non-adjacent MIE#1686 → KE#2090: Deposition of Energy leads to Disrupted, Bone Remodeling | High The empirical evidence for deposition of energy leading to bone remodeling is high. Imbalanced bone remodeling caused by ionizing radiation is directly related to the absorbed dose. Bone remodeling is affected after exposure of mice and rats to 0.5-24 Gy of X-ray, gamma ray, proton, and 56Fe ion radiation. Few studies examine the time course of this KER, but changes to bone remodeling occur from 7 to 60 days post-irradiation.
Non-adjacent MIE#1686 → AO#2091: Deposition of Energy leads to Occurrence, Bone Loss | High There is strong evidence for the deposition of energy leading to bone loss. X-rays, gamma rays, protons, and heavy ions from 0.05 to 64 Gy delivered to rat, mouse, and human models were used to assess this relationship. By comparing the results of studies using either high or low dose radiation, there is a consensus that bone loss from low dose exposure is less than that from high dose exposure. Studies also show that bone loss can be observed from 1 week to years after irradiation but is mostly found in the first few months after exposure.

Known modulating factors:
Multiple factors can modulate this AOP. A few of the recurring modulators in this AOP are described in the table below.
It is established that age modulates loss of bone mass and quality following irradiation (Willey et al., 2011) but no consistent evidence was retrieved for specific KEs in the AOP. Age-associated reduced estrogen levels compound the harmful effects of radiotherapy on bone loss in elderly patients (Pacheco and Stock, 2013). The presence of estrogen decreases osteoclast activity and increases osteoblast activity by inhibiting the production of interleukin (IL)-6 in osteoblasts (Pacheco and Stock, 2013). As estrogen generally declines with age, older women will tend to have less estrogen, resulting in increased osteoclast activity and decreased osteoblast activity. In rats, increased age from 6 to 20 weeks was associated with concurrent cortical bone loss and osteoblast dysfunction during spaceflight (Fu et al., 2021). However, rats of this age have barely reached skeletal maturity and the association was weak. More studies are required to make a definitive conclusion about the effect of age on bone loss from exposure to the space environment (Fu et al., 2021; Moussa, Goldsmith and Komorova, 2022).
There are limited data on sex related differences in both radiotherapy and spaceflight settings. Spaceflight studies poorly investigate sex differences because of low samples sizes and few model types (Fu et al., 2021; Moussa, Goldsmith and Komorova, 2022), with even less data available for humans (Moussa, Goldsmith and Komorova, 2022). Most human studies demonstrate equal bone loss in males and females after spaceflight, although more evidence is required as females make up less than 20% of astronauts (Lang et al., 2017). The KEs are initiated regardless of the sex of the animals, making this AOP sex-unspecific (Bandstra et al., 2009; Bandstra et al., 2008; Chandra et al., 2017; Chandra et al., 2014; Willey et al., 2010; Zhang et al., 2019).
Other modulating factors that influence the AOP include drugs and genetics. A few xenobiotics, particularly antioxidants, osteoclast inhibitors, and osteoblast activators, were found to have various effects on bone remodeling activity and ultimately bone loss (Chandra et al., 2014; Huang et al., 2019; Huang et al., 2018; Li et al., 2020a; Li et al., 2020b; Li et al., 2018a; Liu et al., 2018; Lloyd et al., 2015; Yang et al., 2019; Zhang et al., 2020). Also, mutations in the SOST gene for sclerostin have a modulatory effect on the pathway leading to bone loss (Chandra et al., 2017).
Modulating Factor | Influence or Outcome | KER(s) involved
Osteoblast activators | Inhibitors of osteoblast apoptosis or activators of pro-osteoclast signaling increase the number or activity of osteoblasts and subsequently increase bone formation. | Altered cell differentiation signaling to altered bone cell homeostasis Increase, cell death to altered bone cell homeostasis Altered bone cell homeostasis to disrupted, bone remodeling Disrupted, bone remodeling to bone loss
Osteoclast inhibitors | Inhibitors of osteocyte apoptosis or pro-osteoclast signaling decrease the number or activity of osteoclasts, subsequently decreasing bone resorption. | Altered cell differentiation signaling to altered bone cell homeostasis Increase, cell death to altered bone cell homeostasis Altered bone cell homeostasis to disrupted, bone remodeling Disrupted, bone remodeling to bone loss
Antioxidants | Adding or withholding antioxidants decreases or increases the level of oxidative stress respectively. Increased oxidative stress leads to a higher likelihood of bone loss. | Deposition of energy to oxidative stress Oxidative stress to altered cell differentiation signaling Oxidative stress to increase, cell death Increase, cell death to altered bone cell homeostasis Altered bone cell homeostasis to disrupted, bone remodeling
Loss of function mutations in the SOST gene (as observed in sclerosteosis and van Buchem disease) | Loss of function of the SOST gene for sclerostin (sclerostin is a Wnt receptor antagonist that inhibits osteoblastogenesis). Radiation does not affect osteoblast numbers, BMD, and BV/TV in SOST knockout mice (Chandra et al., 2017). Also, SOST knockout mice are more resistant to changes in remodeling markers (Chandra et al., 2017). | Altered cell differentiation signaling to altered bone cell homeostasis Altered bone cell homeostasis to disrupted, bone remodeling Disrupted, bone remodeling to bone loss
Old age | Lower estrogen at old age is thought to contribute to the detrimental effects of radiotherapy on bone loss in elderly patients. | Altered bone cell homeostasis to disrupted, bone remodeling Disrupted, bone remodeling to bone loss

Quantitative considerations:
There is a low quantitative understanding for the KERs in this AOP. Many studies have quantified the changes in consecutive KEs after a specific stressor dose. However, due to varying experimental parameters, including experimental model, radiation type, doses, dose rate, and timepoints, a quantitative relationship is difficult to determine between most adjacent KEs in the pathway. KERs between the MIE and downstream KEs are readily quantified, as changes to the upstream KE, in this case the dose, dose rate, and radiation type applied to the model, are determined in the experimental method and can be more easily standardized across studies. KERs that do not include the MIE are more difficult to quantify, as the perturbation to the upstream KE cannot be standardized to determine its effects on a downstream KE, as it is the product of the applied stressor and the resulting changes to KEs that came before it in the pathway.
Review of the Quantitative Understanding for each KER | Defining Question | High (Strong) | Moderate | Low (Weak)
To what extent can a change in KEdownstream be predicted from KEupstream? With what precision can the uncertainty in the prediction of KEdownstream be quantified? To what extent are the known modulating factors of feedback mechanisms accounted for? To what extent can the relationships described be reliably generalized across the applicability domain of the KER? | Change in KEdownstream can be precisely predicted based on a relevant measure of KEupstream; uncertainty in the quantitative prediction can be precisely estimated from the variability in the relevant KEupstream measure. Known modulating factors and feedback/feedforward mechanisms are accounted for in the quantitative description. Evidence that the quantitative relationship between the KEs generalizes across the relevant applicability domain of the KER. | Change in KEdownstream can be precisely predicted based on a relevant measure of KEupstream; uncertainty in the quantitative prediction is influenced by factors other than the variability in the relevant KEupstream measure. Quantitative description does not account for all known modulating factors and/or known feedback/feedforward mechanisms. The quantitative relationship has only been demonstrated for a subset of the overall applicability domain of the KER. | Only a qualitative or semi-quantitative prediction of the change in KEdown can be determined from a measure of KEup. Known modulating factors and feedback/feedforward mechanisms are not accounted for. Quantitative relationship has only been demonstrated for a narrow subset of the overall applicability domain of the KER.
MIE#1686 → KE#1392: Deposition of Energy leads to Oxidative Stress | Moderate The quantitative understanding of the MIE leading to oxidative stress is moderate. The most common dose of radiation applied to models when examining the effects of energy deposition on oxidative stress is 2 Gy. In general, exposure to 2 Gy of low LET radiation, such as X-rays, gamma rays, or protons, resulted in increased ROS production compared to high LET radiation, such as heavy ions. 2 Gy of low LET radiation results in increases of ~15-200% to ROS production and ~136-433% to levels of other oxidative stress markers, as well as decreases of ~9-70% to levels of antioxidants, with some studies not demonstrating significant changes to any oxidative stress endpoints. 2 Gy of high LET radiation results in increases of ~120-125% to ROS production.
KE#1392 → KE#1825: Oxidative Stress leads to Increase, Cell Death | Low The quantitative understanding of oxidative stress leading to cell death is low. Increases of ~20-400% in ROS levels and ~100% in other oxidative stress markers as well as decreases of ~34-75% in antioxidants cause a ~60-440% increase in apoptosis and a ~125% increase in autophagy. Some studies show significant changes to one or more endpoints that are inconsistent with the expected effect of the stressor.
KE#1392 → KE#2245: Oxidative Stress leads to Altered Cell Differentiation Signaling | Low The quantitative understanding of oxidative stress leading to altered cell differentiation signaling is low. A ~35-260% increase in RONS, a ~20-110% increase in oxidative stress markers (such as malondialdehyde (MDA), protein carbonylation, p67 levels), and/or a ~10-76% decrease in antioxidants results in a ~20-500% increase in expression and activity of osteoclast differentiation signaling molecules and/or a ~10-96% decrease in expression and activity of osteoblast differentiation signaling molecules. Some studies show significant changes to one or more endpoints that are inconsistent with the expected effect of the stressor.
Non-adjacent KE#1392 → KE#2089: Oxidative Stress leads to Altered Bone Cell Homeostasis | Low The quantitative understanding of oxidative stress leading to altered bone cell homeostasis is low. Many studies quantify oxidative stress and altered bone cell homeostasis following a stressor; however, studies often measure different endpoints in different experimental models and the change to bone cell homeostasis cannot be precisely predicted from the level of oxidative stress. Furthermore, the effect of modulating factors is not well quantified in studies.
KE#1825 → KE#2089: Increase, Cell Death leads to Altered Bone Cell Homeostasis | Low The quantitative understanding of increased cell death leading to altered bone cell homeostasis is low. Increases of ~100-600% in osteoblast apoptosis and/or ~50-1500% osteocyte apoptosis result in decreases of ~30-63% in osteoblastogenesis markers and ~47-73% in osteoblast/osteocyte number, as well as increases of ~200-250% in osteoclastogenesis markers and ~50-1100% in osteoclast number.
KE#2245 → KE#2089: Altered Cell Differentiation Signaling leads to Altered Bone Cell Homeostasis | Moderate The quantitative understanding of altered cell differentiation signaling leading to altered bone cell homeostasis is moderate. Altered bone cell homeostasis can be roughly predicted from measures of the protein expression and activity of key signaling molecules for osteoblasts and osteoclasts. Decreases of ~40-90% to expression and activity of osteoblast differentiation signaling molecules result in decreases of ~48.2-93.9% in osteoblastogenesis markers. Increases of ~30-300% to expression and activity of osteoclast differentiation signaling molecules result in increases of ~30-460% in osteoclastogenesis markers.
KE#2089 → KE#2090: Altered Bone Cell Homeostasis leads to Disrupted, Bone Remodeling | Low The quantitative understanding of altered bone cell homeostasis to bone remodeling is low. Decreases of ~17-75% in osteoblastogenesis markers and/or increases of ~22-300% in osteoclastogenesis markers resulted in decreases of ~16-100% in bone formation and increases of ~6-26% in the structural modeling index (SMI). Both microgravity and ionizing radiation exposure have the same effect on altered bone cell homeostasis and bone remodeling markers. However, these effects are more significant for ionizing radiation exposure.
KE#2090 → AO#2091: Disrupted, Bone Remodeling leads to Occurrence, Bone Loss | Low The quantitative understanding of bone remodeling leading to bone loss is low. There is an abundance of quantitative data pertaining to the effects of stressor-induced bone remodeling on bone loss. However, the decreases in bone formation do not precisely predict the resulting bone loss. Decreases of ~20-100% in bone formation and increases of ~6-26% in SMI, cause decreases of ~9-82% in bone structure. Some studies showed changes to one or more endpoints that are inconsistent with the expected effect of the stressor.
Non-adjacent MIE#1686 → KE#2089: Deposition of Energy leads to Altered Bone Cell Homeostasis | Low The quantitative understanding of the deposition of energy leading to altered bone cell homeostasis is low. Many studies quantify altered bone cell homeostasis following radiation exposure; however, it is difficult to compare results and quantify relationships as each study uses different models, stressors, doses and time points. In addition, the influence of modulating factors has not been completely assessed. Thus, no model has been established to predict the changes in bone cell homeostasis after the deposition of energy.
Non-adjacent MIE#1686 → KE#2090: Deposition of Energy leads to Disrupted, Bone Remodeling | Low The quantitative understanding of the deposition of energy leading to bone remodeling is low. Many studies quantify bone remodeling; however, it is difficult to compare results and quantify relationships as each study uses different stressors, doses and time points. In addition, the influence of modulating factors such as sex have not been completely assessed. Thus, no model has been established to predict the changes in bone remodeling after the deposition of energy.
Non-adjacent MIE#1686 → AO#2091: Deposition of Energy leads to Occurrence, Bone Loss | Moderate The quantitative understanding of the deposition of energy leading to bone loss is moderate. Bone loss can be partially predicted by the dose of deposited energy. For example, a 2 Gy dose of 56Fe ions will consistently reduce BV/TV by about 20-30%. However, these changes depend on the bone studied, the dose, the radiation type, and the time point. No model has been established to precisely predict the changes in bone loss after the deposition of energy.

Potential applications:
This AOP is one of four built to describe the causal connectivity of KEs leading to adverse health outcomes relevant to space travel and radiotherapy. In constructing the AOP, critical and well-understood biological events and data gaps in empirical evidence were identified. The weight of evidence summary for this AOP can thus be used to justify areas for future work. For example, studies using multi-ion radiation at sustained deliveries and at chronic low doses under microgravity conditions would better represent the space environment and could clarify uncertainties observed in current studies. In addition, a standard range of stressor doses and measurement timepoints would allow for more dose and time response/concordance data and would facilitate more accurate comparisons of evidence between KEs. This should include low doses, as existing low-dose evidence is often inconsistent. Quantitative understanding of each KER could be improved through experiments designed to measure multiple endpoints across dose- and time-ranges. Future studies should also strive to use models that are more applicable for assessing the risks of human space flight, as the proportion of human studies for each KER ranged from 0-33.3%, with only a few KERs containing human studies. In addition, further investigations are needed to consider sex differences in the study design. Gathering sex-specific data would strengthen the understanding of the sex differences within the AOP. The modulating factors and domain of applicability of this AOP can be used to develop risk mitigation strategies.

References:
Alwood, J. S. et al. (2010), "Heavy ion irradiation and unloading effects on mouse lumbar vertebral microarchitecture, mechanical properties and tissue stresses", Bone, Vol. 47/2, Elsevier, Amsterdam, https://doi.org/10.1016/j.bone.2010.05.004
Arfat, Y. et al. (2014), "Physiological Effects of Microgravity on Bone Cells", Calcified Tissue International, Vol. 94/6, Nature, https://doi.org/10.1007/s00223-014-9851-x
Ayati, B. P. et al. (2010), “A mathematical model of bone remodeling dynamics for normal bone cell populations and myeloma bone disease”, Biology direct, Vol. 5/28, https://doi.org/10.1186/1745-6150-5-28
Azzam, E. I., J. P. Jay-Gerin, and D. Pain. (2012), "Ionizing radiation-induced oxidative stress and prolonged cell injury", Cancer letters, Vol. 327/1-2, Elsevier, Amsterdam, https://doi.org/10.1016/j.canlet.2011.12.012
Balasubramanian, D (2000), "Ultraviolet radiation and cataract", Journal of ocular pharmacology and therapeutics, Vol. 16/3, Mary Ann Liebert Inc., Larchmont, https://doi.org/10.1089/jop.2000.16.285.
Bandstra, E. R. et al. (2009), "Musculoskeletal changes in mice from 2050 cGy of simulated galactic cosmic rays", Radiation Research, Vol. 172/1, https://doi.org/10.1667/RR1509.1
Bandstra, E. R. et al. (2008), "Long-term dose response of trabecular bone in mice to proton radiation", Radiation Research, Vol. 169/6, https://doi.org/10.1667/RR1310.1
Baxter, N. N. et al. (2005), "Risk of Pelvic Fractures in Older Women Following Pelvic Irradiation", JAMA, Vol. 294/20, https://doi.org/10.1001/jama.294.20.2587.
Bellido, T. (2014), "Osteocyte-Driven Bone Remodeling", Calcified Tissue International, Vol. 94/1, Nature, https://doi.org/10.1007/s00223-013-9774-y.
Bikle, D. D. and B. P. Halloran. (1999), "The response of bone to unloading", Journal of Bone and Mineral Metabolism, Vol. 17/4, Nature, https://doi.org/10.1007/s007740050090.
Boaretti, D. et al. (2023), “Trabecular bone remodeling in the aging mouse: A micro-multiphysics agent-based in silico model using single-cell mechanomics”, Frontiers in bioengineering and biotechnology, Vol. 11/1091294, https://doi.org/10.3389/fbioe.2023.1091294
Boyce, B. F. and L. Xing. (2007), "The RANKL/RANK/OPG pathway", Current Osteoporosis Reports, Vol. 5/3, Nature, https://doi.org/10.1007/s11914-007-0024-y
Cao et al (2011). Irradiation induces bone injury by damaging bone marrow microenvironment for stem cells. Proceedings of the National Academy of Sciences of the United States of America, 108(4), 1609–1614. https://doi.org/10.1073/pnas.1015350108
Chandra, A. et al. (2017), "Suppression of Sclerostin Alleviates Radiation-Induced Bone Loss by Protecting Bone-Forming Cells and Their Progenitors Through Distinct Mechanisms", Journal of Bone and Mineral Research, Vol. 32/2, Wiley, https://doi.org/10.1002/jbmr.2996.
Chandra, A. et al. (2014), "PTH1–34 alleviates radiotherapy-induced local bone loss by improving osteoblast and osteocyte survival", Bone, Vol. 67, Elsevier, Amsterdam, https://doi.org/10.1016/j.bone.2014.06.030.
Chatterjee, A., Diordieva, I., Yumoto, K., Globus, R. K., & Bhattacharya, S. (2012). Protein array profiling of mouse serum, six months post whole body radiation with (56)Fe. The Journal of toxicological sciences, 37(1), 215–217. https://doi.org/10.2131/jts.37.215
Chatziravdeli, V., G. N. Katsaras and G. I. Lambrou. (2019), "Gene Expression in Osteoblasts and Osteoclasts Under Microgravity Conditions: A Systematic Review", Current Genomics, Vol. 20/3, Bentham Science Publishers, https://doi.org/10.2174/1389202920666190422142053.
Chen, Z. et al. (2020), "Recombinant irisin prevents the reduction of osteoblast differentiation induced by stimulated microgravity through increasing β-catenin expression", International Journal of Molecular Sciences, Vol. 21/4, MDPI, Basel, https://doi.org/10.3390/ijms21041259
Chen, G., C. Deng and Y.-P. Li. (2012), "TGF-β and BMP Signaling in Osteoblast Differentiation and Bone Formation", International Journal of Biological Sciences, Vol. 8/2, Ivyspring International Publisher, https://doi.org/10.7150/ijbs.2929
Costa S, Reagan MR. (2019). Therapeutic Irradiation: Consequences for Bone and Bone Marrow Adipose Tissue. Frontiers in endocrinology, 10, 587.
de Jager, T. L., A. E. Cockrell, S. S. Du Plessis (2017), “Ultraviolet Light Induced Generation of Reactive Oxygen Species”, in: Ultraviolet Light in Human Health, Diseases and Environment, vol 996. Springer Cham, https://doi.org/10.1007/978-3-319-56017-5_2.
Diao, Y. et al. (2018), "Polyphenols (S3) Isolated from Cone Scales of Pinus koraiensis Alleviate Decreased Bone Formation in Rat under Simulated Microgravity", Scientific Reports, Vol. 8/1, Nature https://doi.org/10.1038/s41598-018-30992-8
Donaubauer, A.-J. et al. (2020), "The Influence of Radiation on Bone and Bone Cells—Differential Effects on Osteoclasts and Osteoblasts", International Journal of Molecular Sciences, Vol. 21/17, MDPI, Basel, https://doi.org/10.3390/ijms21176377.
Eaton, J. W. (1994), "UV-mediated cataractogenesis: A radical perspective", Documenta ophthalmologica, Vol. 88, Springer, London, https://doi.org/10.1007/BF01203677.
Fu, J. et al. (2021), "Bone health in spacefaring rodents and primates: systematic review and meta-analysis", npj Microgravity, Vol. 7/1, Nature, https://doi.org/10.1038/s41526-021-00147-7.
Ganea, E. and J. J. Harding (2006), "Glutathione-related enzymes and the eye", Current eye research, Vol. 31/1, Informa, London, https://doi.org/10.1080/02713680500477347.
Gerhard, F. A. et al. (2009), “In silico biology of bone modelling and remodelling: adaptation. Philosophical transactions”, Series A, Mathematical, physical, and engineering sciences, Vol. 367/1895, 2011–2030. https://doi.org/10.1098/rsta.2008.0297
Green, D. E., Adler, B. J., Chan, M. E., & Rubin, C. T. (2012). Devastation of adult stem cell pools by irradiation precedes collapse of trabecular bone quality and quantity. Journal of bone and mineral research : the official journal of the American Society for Bone and Mineral Research, 27(4), 749–759. https://doi.org/10.1002/jbmr.1505
Greenberger, J. S., & Epperly, M. (2009). Bone marrow-derived stem cells and radiation response. Seminars in radiation oncology, 19(2), 133–139. https://doi.org/10.1016/j.semradonc.2008.11.006
He, F. et al. (2019), "Irradiation-Induced Osteocyte Damage Promotes HMGB1-Mediated Osteoclastogenesis In Vitro", Journal of Cellular Physiology, Vol. 234/10, Wiley, New York City, https://doi.org/10.1002/jcp.28351
Holm, T. et al. (1996), "Adjuvant preoperative radiotherapy in patients with rectal carcinoma: Adverse effects during long term follow-up of two randomized trials", Cancer, Vol. 78/5, Willey, https://doi.org/10.1002/(SICI)1097-0142(19960901)78:5<968::AID-CNCR5>3.0.CO;2-8
Huang, B. et al. (2019), "Amifostine Suppresses the Side Effects of Radiation on BMSCs by Promoting Cell Proliferation and Reducing ROS Production", Stem Cells International, Vol. 2019, Hindawi, https://doi.org/10.1155/2019/8749090.
Huang, B. et al. (2018), "Sema3a inhibits the differentiation of Raw264.7 cells to osteoclasts under 2Gy radiation by reducing inflammation", PLOS ONE, Vol. 13/7, PLOS, San Francisco, https://doi.org/10.1371/journal.pone.0200000.
International Commission on Radiological Protection (ICRP). (2007) Recommendations of the International Commission on Radiological Protection. ICRP Publication 103. Annals of the ICRP, 37, 2-4
Ishijima, M. et al. (2001), "Enhancement of Osteoclastic Bone Resorption and Suppression of Osteoblastic Bone Formation in Response to Reduced Mechanical Stress Do Not Occur in the Absence of Osteopontin", The Journal of Experimental Medicine, Vol. 193/3, https://doi.org/10.1084/jem.193.3.399
Jilka, R. L., B. Noble and R. S. Weinstein. (2013), "Osteocyte Apoptosis", Bone, Elsevier, Amsterdam, https://doi.org/10.1016/J.BONE.2012.11.038.
Karimi, N. et al. (2017), "Radioprotective effect of hesperidin on reducing oxidative stress in the lens tissue of rats", International Journal of Pharmaceutical Investigation, Vol. 7/3, https://doi.org/10.4103/jphi.JPHI_60_17.
Kim S, Kim D, Cho SW, Kim J, Kim JS. (2014). Highly efficient RNA-guided genome editing in human cells via delivery of purified Cas9 ribonucleoproteins. Genome research, 24(6), 1012–1019. https://doi.org/10.1101/gr.171322.113
Komori, T. (2013), "Functions of the osteocyte network in the regulation of bone mass", Cell and Tissue Research, Vol. 352, Nature, https://doi.org/10.1007/s00441-012-1546-x
Kondo, H. et al. (2010), "Oxidative stress and gamma radiation-induced cancellous bone loss with musculoskeletal disuse", Journal of Applied Physiology, Vol. 108/1, American Physiological Society, https://doi.org/10.1152/japplphysiol.00294.2009.
Kondo, H. et al. (2009), "Total-body irradiation of postpubertal mice with 137Cs acutely compromises the microarchitecture of cancellous bone and increases osteoclasts", Radiation Research, Vol. 171/3, BioOne, https://doi.org/10.1667/RR1463.1.
Kook, S.-H. et al. (2015), "Irradiation inhibits the maturation and mineralization of osteoblasts via the activation of Nrf2/HO-1 pathway", Molecular and Cellular Biochemistry, Vol. 410/1–2, Nature, https://doi.org/10.1007/s11010-015-2559-z.
Kozbenko, T. et al. (2022), "Deploying elements of scoping review methods for adverse outcome pathway development: a space travel case example", International Journal of Radiation Biology, Informa, London, https://doi.org/10.1080/09553002.2022.2110306
Lang, T. et al. (2017), "Towards human exploration of space: the THESEUS review series on muscle and bone research priorities", npj Microgravity, Vol. 3/1, Nature, https://doi.org/10.1038/s41526-017-0013-0.
Lewiecki, E. M. et al. (2019), "Healthcare Policy Changes in Osteoporosis Can Improve Outcomes and Reduce Costs in the United States", JBMR Plus, Vol. 3/9, Wiley, https://doi.org/10.1002/jbm4.10192.
Li, J. et al. (2020a), "Effect of α2-macroglobulin in the early stage of jaw osteoradionecrosis", International Journal of Oncology, Vol. 57/1, Spandidos Publications, https://doi.org/10.3892/IJO.2020.5051
Li, R. et al. (2020b), "Effect of autophagy on irradiation‑induced damage in osteoblast‑like MC3T3‑E1 cells", Molecular Medicine Reports, Spanditos Publications, https://doi.org/10.3892/mmr.2020.11425
Li, J. et al. (2018a), "Protective role of α2-macroglobulin against jaw osteoradionecrosis in a preclinical rat model", Journal of Oral Pathology and Medicine, 48/2, Wiley, https://doi.org/10.1111/jop.12809
Li, W. Y. et al. (2018b), "Pulsed electromagnetic fields prevented the decrease of bone formation in hindlimb-suspended rats by activating sAC/cAMP/PKA/CREB signaling pathway", Bioelectromagnetics, Vol. 39/8, Wiley, https://doi.org/10.1002/bem.22150
Li, X. F. et al. (2015), "Inhibitory effects of autologous γ-irradiated cell conditioned medium on osteoblasts in vitro", Molecular Medicine Reports, Vol. 12/1, Spanditos Publications, https://doi.org/10.3892/mmr.2015.3354
Liu, Y. et al. (2018), "Protective effects of α‑2‑macroglobulin on human bone marrow mesenchymal stem cells in radiation injury", Molecular Medicine Reports, Spanditos Publications, https://doi.org/10.3892/mmr.2018.9449.
Lloyd SA, Bandstra ER, Travis ND, et al. (2008). Spaceflight-relevant types of ionizing radiation and cortical bone: Potential LET effect?. Advances in space research : the official journal of the Committee on Space Research (COSPAR), 42(12), 1889–1897. https://doi.org/10.1016/j.asr.2008.08.006
Lloyd, S. A. et al. (2015), "Osteoprotegerin is an effective countermeasure for spaceflight-induced bone loss in mice", Bone, Vol. 81, Elsevier, Amsterdam, https://doi.org/10.1016/j.bone.2015.08.021.
Maeda, K. et al. (2019), "The Regulation of Bone Metabolism and Disorders by Wnt Signaling", International Journal of Molecular Sciences, Vol. 20/22, MDPI, Basel, https://doi.org/10.3390/ijms20225525.
Manolagas, S. C. and M. Almeida. (2007), "Gone with the Wnts: β-Catenin, T-Cell Factor, Forkhead Box O, and Oxidative Stress in Age-Dependent Diseases of Bone, Lipid, and Glucose Metabolism", Molecular Endocrinology, Vol. 21/11, Oxford University Press, Oxford, https://doi.org/10.1210/me.2007-0259.
Morey-Holton, E. and S. B. Arnaud. (1991), "NASA Technical Memorandum 103890".
Moussa, M. S., M. Goldsmith and S. V. Komarova. (2022), "Craniofacial Bones and Teeth in Spacefarers: Systematic Review and Meta-analysis", JDR Clinical & Translational Research, SAGE, https://doi.org/10.1177/23800844221084985.
Nagane, M. et al. (2021), "DNA damage response in vascular endothelial senescence: Implication for radiation-induced cardiovascular diseases", Journal of radiation research, Vol. 62/4, Oxford University Press, Oxford, https://doi.org/10.1093/jrr/rrab032
Nishiyama, K. et al. (1992), "Radiation osteoporosis? An assessment using single energy quantitative computed tomography", European Radiology, Vol. 2/4, Nature, https://doi.org/10.1007/BF00175435.
O'Brien, C. A., T. Nakashima and H. Takayanagi (2013), "Osteocyte control of osteoclastogenesis", Bone, Vol. 54/2, Elsevier, Amsterdam, https://doi.org/10.1016/j.bone.2012.08.121
Oeffinger, K. C. et al. (2006), "Chronic Health Conditions in Adult Survivors of Childhood Cancer", New England Journal of Medicine, Vol. 355/15, https://doi.org/10.1056/NEJMsa060185
Oest, M. E., Franken, V., Kuchera, T., Strauss, J., & Damron, T. A. (2015). Long-term loss of osteoclasts and unopposed cortical mineral apposition following limited field irradiation. Journal of orthopaedic research : official publication of the Orthopaedic Research Society, 33(3), 334–342. https://doi.org/10.1002/jor.22761
Oest, M. E., et al. (2018), "Longitudinal Effects of Single Hindlimb Radiation Therapy on Bone Strength and Morphology at Local and Contralateral Sites" Journal of bone and mineral research, Vol. 33/1, https://doi.org/10.1002/jbmr.3289
Otsuka, K., Koana, T., Tomita, M., Ogata, H., & Tauchi, H. (2008). Rapid myeloid recovery as a possible mechanism of whole-body radioadaptive response. Radiation research, 170(3), 307–315. https://doi.org/10.1667/RR1146.1
Overgaard, M. (1988), "Spontaneous Radiation-Induced Rib Fractures in Breast Cancer Patients Treated with Postmastectomy Irradiation—A Clinical Radiobiological Analysis of the Influence of Fraction Size and Dose-Response Relationships on Late Bone Damage", Acta Oncologica, Vol. 27/2, Informa, London, https://doi.org/10.3109/02841868809090331
Pacheco, R. and H. Stock. (2013), "Effects of Radiation on Bone", Current Osteoporosis Reports, Vol. 11/4, Nature, https://doi.org/10.1007/s11914-013-0174-z.
Padgaonkar, V. A. et al. (2015) "Thioredoxin reductase activity may be more important than GSH level in protecting human lens epithelial cells against UVA light", Photochemistry and photobiology, Vol. 91/2, Wiley-Blackwell, Hoboken, https://doi.org/10.1111/php.12404
Ping, Z. et al. (2020), "Oxidative Stress in Radiation-Induced Cardiotoxicity", Oxidative Medicine and Cellular Longevity, Vol. 2020, Hindawi, London, https://doi.org/10.1155/2020/3579143
Plotkin, L. I. (2014), "Apoptotic osteocytes and the control of Targeted Bone Resorption", Current Osteoporosis Reports, Vol. 12/1, Nature, https://doi.org/10.1007/s11914-014-0194-3
Rachner, T. D., S. Khosla and L. C. Hofbauer. (2011), "Osteoporosis: now and the future", The Lancet, Vol. 377/9773, Elsevier, Amsterdam, https://doi.org/10.1016/S0140-6736(10)62349-5
Rastogi, S., Coates, P. J., Lorimore, S. A., & Wright, E. G. (2012). Bystander-type effects mediated by long-lived inflammatory signaling in irradiated bone marrow. Radiation research, 177(3), 244–250. https://doi.org/10.1667/rr2805.1
Rehman, M. U. et al. (2016), "Comparison of free radicals formation induced by cold atmospheric plasma, ultrasound, and ionizing radiation", Archives of biochemistry and biophysics, Vol. 605, Elsevier, Amsterdam, https://doi.org/10.1016/j.abb.2016.04.005.
Riggs, B. L., S. Khosla and L. J. Melton. (1998), "A Unitary Model for Involutional Osteoporosis: Estrogen Deficiency Causes Both Type I and Type II Osteoporosis in Postmenopausal Women and Contributes to Bone Loss in Aging Men", Journal of Bone and Mineral Research, Vol. 13, Wiley https://doi.org/10.1359/jbmr.1998.13.5.763
Rucci, N. et al. (2007), "Modeled microgravity stimulates osteoclastogenesis and bone resorption by increasing osteoblast RANKL/OPG ratio", Journal of Cellular Biochemistry, Vol. 100/2, Wiley, https://doi.org/10.1002/jcb.21059
Sambandam, Y. et al. (2016), "Microgravity Induction of TRAIL Expression in Preosteoclast Cells Enhances Osteoclast Differentiation", Scientific Reports, Vol. 6, Nature, https://doi.org/10.1038/srep25143
Schmidt-Ullrich, R. K. et al. (2000), "Signal transduction and cellular radiation responses.", Radiation research, Vol. 153/3, BioOne, https://doi.org/10.1667/0033-7587(2000)153[0245:stacrr]2.0.co;2
Smith, B. J. et al. (2002), “Skeletal unloading and dietary copper depletion are detrimental to bone quality of mature rats”, The Journal of nutrition, Vol. 132/2, 190–196. https://doi.org/10.1093/jn/132.2.190
Smith, J. K. (2020a), "Microgravity, Bone Homeostasis, and Insulin-Like Growth Factor-1", Applied Sciences, Vol. 10/13, MDPI, Basel, https://doi.org/10.3390/app10134433.
Smith, J. K. (2020b), "Osteoclasts and microgravity", Life, Vol. 10/9, MDPI, Basel, https://doi.org/10.3390/life10090207
Smith, S. M. et al. (2014), "Men and Women in Space: Bone Loss and Kidney Stone Risk After Long-Duration Spaceflight", Journal of Bone and Mineral Research, Vol. 29/7, The American Society for Bone and Mineral Research, https://doi.org/10.1002/jbmr.2185
Smith, S. M. et al. (2015), “Bone metabolism and renal stone risk during International Space Station missions”, Bone, Vol. 81, 712–720. https://doi.org/10.1016/j.bone.2015.10.002
Sozen, T., L. Ozisik and N. Calik Basaran. (2017), "An overview and management of osteoporosis", European Journal of Rheumatology, Vol. 4/1, https://doi.org/10.5152/eurjrheum.2016.048.
Stavnichuk, M. et al. (2020), "A systematic review and meta-analysis of bone loss in space travelers", npj Microgravity, Vol. 6/1, Nature, https://doi.org/10.1038/s41526-020-0103-2.
Sugimoto, M., Takahashi, S., Toguchida, J., Kotoura, Y., Shibamoto, Y., & Yamamuro, T. (1991). Changes in bone after high-dose irradiation. Biomechanics and histomorphology. The Journal of bone and joint surgery. British volume, 73(3), 492–497. https://doi.org/10.1302/0301-620X.73B3.1670456
Sun, Y. et al. (2013), "Treatment of hydrogen molecule abates oxidative stress and alleviates bone loss induced by modeled microgravity in rats", Osteoporosis International, Vol. 24/3, Nature, https://doi.org/10.1007/s00198-012-2028-4.
Suva LJ, Seedor JG, Endo N, et al. (1993). Pattern of gene expression following rat tibial marrow ablation. Journal of bone and mineral research : the official journal of the American Society for Bone and Mineral Research, 8(3), 379–388. https://doi.org/10.1002/jbmr.5650080315
Tatara, Y., & Monzen, S. (2023). Proteomics and secreted lipidomics of mouse-derived bone marrow cells exposed to a lethal level of ionizing radiation. Scientific reports, 13(1), 8802. https://doi.org/10.1038/s41598-023-35924-9
Tian, Y. et al. (2017), "The impact of oxidative stress on the bone system in response to the space special environment", International Journal of Molecular Sciences, Vol. 18/10, MDPI, Basel, https://doi.org/10.3390/ijms18102132.
Turner, M. R., Bowser, R., Bruijn, L., Dupuis, L., Ludolph, A., McGrath, M., Manfredi, G., Maragakis, N., Miller, R. G., Pullman, S. L., Rutkove, S. B., Shaw, P. J., Shefner, J., & Fischbeck, K. H. (2013). Mechanisms, models and biomarkers in amyotrophic lateral sclerosis. Amyotrophic lateral sclerosis & frontotemporal degeneration, 14 Suppl 1(0 1), 19–32. https://doi.org/10.3109/21678421.2013.778554
Valerie, K. et al. (2007), "Radiation-induced cell signaling: inside-out and outside-in", Molecular Cancer Therapeutics, Vol. 6/3, American Association for Cancer Research, https://doi.org/10.1158/1535-7163.MCT-06-0596
Varma, S. D. et al. (2011), "Role of ultraviolet irradiation and oxidative stress in cataract formation-medical prevention by nutritional antioxidants and metabolic agonists", Eye & contact lens, Vol. 37/4, Lippincot Williams & Wilkins, Philadelphia, https://doi.org/10.1097/ICL.0b013e31821ec4f2.
Vico, L. and A. Hargens. (2018), "Skeletal changes during and after spaceflight", Nature Reviews Rheumatology, Vol. 14, Nature, https://doi.org/10.1038/nrrheum.2018.37
Wang, Y. et al. (2020), "Targeted Overexpression of the Long Noncoding RNA ODSM can Regulate Osteoblast Function In Vitro and In Vivo", Cell Death and Disease, Vol. 11, Springer Nature, Berlin, https://doi.org/10.1038/s41419-020-2325-3
Wang, C. et al. (2016), "Protective effects of cerium oxide nanoparticles on MC3T3-E1 osteoblastic cells exposed to X-ray irradiation", Cellular Physiology and Biochemistry, Vol. 38/4, Karger, Basel, https://doi.org/10.1159/000443092
Wernle, J. D., Damron, T. A., Allen, M. J., & Mann, K. A. (2010). Local irradiation alters bone morphology and increases bone fragility in a mouse model. Journal of biomechanics, 43(14), 2738–2746. https://doi.org/10.1016/j.jbiomech.2010.06.017
Willey, J. S. et al. (2021), "The individual and combined effects of spaceflight radiation and microgravity on biologic systems and functional outcomes", Journal of environmental science and health. Part C, Vol. 39/2, Informa, London, https://doi.org/10.1080/26896583.2021.1885283
Willey, J. S. et al. (2011), "Ionizing Radiation and Bone Loss: Space Exploration and Clinical Therapy Applications", Clinical Reviews in Bone and Mineral Metabolism, Vol. 9, Nature, https://doi.org/10.1007/s12018-011-9092-8.
Willey, J. S. et al. (2010), "Risedronate prevents early radiation-induced osteoporosis in mice at multiple skeletal locations", Bone, Vol. 46/1, Elsevier, https://doi.org/10.1016/j.bone.2009.09.002.
Willey, J.S., Lloyd, S.A.J. and Bateman, T.A (2013). 'Radiation Therapy-Induced Osteoporosis.' in C.J. Rosen (ed.), Primer on the Metabolic Bone Diseases and Disorders of Mineral Metabolism, Eighth Edition (John Wiley & Sons, Inc: ASBMR).
Williams, H. J. and A. M. Davies. (2006), "The effect of X-rays on bone: a pictorial review", European Radiology, Vol. 16/3, Nature, https://doi.org/10.1007/s00330-005-0010-7.
Wissing, M. D. (2015), "Chemotherapy- and Irradiation-Induced Bone Loss in Adults with Solid Tumors", Current Osteoporosis Reports, Vol. 13/3, Nature, https://doi.org/10.1007/s11914-015-0266-z.
Wortel, R. C. et al. (2019), "Sildenafil Protects Endothelial Cells From Radiation-Induced Oxidative Stress", The Journal of Sexual Medicine, Vol. 16/11, Elsevier, Amsterdam, https://doi.org/10.1016/j.jsxm.2019.08.015
Wright, L. E. (2018) Radiotherapy-Induced Osteoporosis.' in J.P. Bilezikian (ed.), Primer on the Metabolic Bone Diseases and Disorders of Mineral Metabolism, Ninth edition (John Wiley & Sons, Inc: ASBMR).
Wright, L. E. et al. (2015), "Single-Limb Irradiation Induces Local and Systemic Bone Loss in a Murine Model", Journal of Bone and Mineral Research, Vol. 108/2, Wiley, https://doi.org/10.1002/jbmr.2458.
Xin, M. et al. (2015), "Attenuation of hind-limb suspension-induced bone loss by curcumin is associated with reduced oxidative stress and increased vitamin D receptor expression", Osteoporosis International, Vol. 26/11, Nature, https://doi.org/10.1007/s00198-015-3153-7
Xiong, J. and C. A. O’Brien. (2012), "Osteocyte RANKL: New Insights into the Control of Bone Remodeling", Journal of Bone Mineral Research, Vol. 27/3, Wiley, https://doi.org/10.1002/jbmr.1547
Yang, J. et al. (2020), "Blocking Glucocorticoid Signaling in Osteoblasts and Osteocytes Prevents Mechanical Unloading-Induced Cortical Bone Loss", Bone, Vol. 130, Elsevier, Amsterdam, https://doi.org/10.1016/j.bone.2019.115108
Yang, M. et al. (2019), "Treatment with hydrogen sulfide donor attenuates bone loss induced by modeled microgravity", Canadian Journal of Physiology and Pharmacology, Vol. 97/7, Canadian Science Publishing, https://doi.org/10.1139/cjpp-2018-0521.
Yoo, Y. M., T. Y. Han and H. S. Kim. (2016), "Melatonin suppresses autophagy induced by clinostat in preosteoblast MC3T3-E1 cells", International Journal of Molecular Sciences, Vol. 17/4, MDPI, Basel, https://doi.org/10.3390/ijms17040526
Yotsumoto, N., M. Takeoka and M. Yokoyama. (2010), "Tail-suspended mice lacking calponin H1 experience decreased bone loss.", The Tohoku journal of experimental medicine, Vol. 221/3, Tohoku University Medical Press, Tohoku, https://doi.org/10.1620/tjem.221.221
Zerath, E. et al. (2002), "Spaceflight affects bone formation in rhesus monkeys: a histological and cell culture study", Journal of Applied Physiology, Vol. 93/3, American Physiological Society, https://doi.org/10.1152/japplphysiol.00610.2001
Zhai, et al. (2019), "Influence of radiation exposure pattern on the bone injury and osteoclastogenesis in a rat model", International journal of molecular medicine, Vol. 44/6, Spanditos Publications, https://doi.org/10.3892/ijmm.2019.4369
Zhang, L. et al. (2020), "Amifostine inhibited the differentiation of RAW264.7 cells into osteoclasts by reducing the production of ROS under 2 Gy radiation", Journal of Cellular Biochemistry, Vol. 121/1, Wiley, https://doi.org/10.1002/jcb.29247.
Zhang, J. et al. (2019), "Lowering iron level protects against bone loss in focally irradiated and contralateral femurs through distinct mechanisms", Bone, Vol. 120, Elsevier, https://doi.org/10.1016/j.bone.2018.10.005.
Zhou, Z. et al. (2008), "HMGB1 Regulates RANKL-Induced Osteoclastogenesis in a Manner Dependent on RAGE", Journal of Bone and Mineral Research, Vol. 23/7, Wiley, https://doi.org/10.1359/jbmr.080234
Zigman, S. et al. (2000), "Effects of intermittent UVA exposure on cultured lens epithelial cells", Current Eye Research, Vol. 20/2, Informa UK Limited, London, https://doi.org/10.1076/0271-3683(200002)2021-DFT095.
Zou, Q., et al. (2016), "Bone marrow stem cell dysfunction in radiation-induced abscopal bone loss", Journal of orthopaedic surgery and research, Vol. 11, Nature, https://doi.org/10.1186/s13018-015-0339-9